Category: GDNF family ligands
Organism: Homo sapiens
Source: HGNC, mainclass

Members (4):
ARTN, GDNF, NRTN, PSPN